Curated chemical-gene interactions, Comparative Toxicogenomics Database
Organism: Danio rerio

Effects on cell and tissue processes:
- [[Cadmium co-treated with [Polypropylenes results in increased abundance of Microplastics]] affects metabolic process] which results in decreased abundance of the compound, in Intestines (PMID 39288879)
- [[Cadmium co-treated with [Polyvinyl Chloride results in increased abundance of Microplastics]] affects metabolic process] which results in decreased abundance of the compound, in Intestines (PMID 39288879)
- [[Polypropylenes results in increased abundance of Microplastics] which affects metabolic process] which results in decreased abundance of the compound, in Intestines (PMID 39288879)

Compound: 2-Aminoadipic Acid (MeSH D015074)
